Psoriasis mechanism and therapies
Homo sapiens pathway, WikiPathways WP5537
Classified as: keratinocyte; group 3 innate lymphoid cell; Tc17 cell; neutrophil; T-helper 17 cell; psoriasis; drug pathway; dendritic cell

Psoriasis can be triggered by environmental stressors and physical trauma, particularly in individuals with genetic predispositions such as PSORS1. These triggers promote the release of chemokines CCL20, CXCL8, and CXCL1, which in turn recruit CCR6⁺IL-17⁺ lymphocytes, neutrophils, and IL-23⁺CD14⁺ dendritic cells (DCs), respectively. IL-17-producing cells -- including Th17, Tc17, and ILC3 -- release IL-17A and IL-17F, which activate the IL-17RA/IL-17RC receptor complex on keratinocytes, amplifying the inflammatory cascade. Additionally, IL-22 produced by ILC3 cells contributes to keratinocyte hyperproliferation. Dendritic cells further release pro-inflammatory cytokines such as IL-1β, TNF-α, and IL-23. IL-23 promotes the expansion and activity of IL-17-producing cells via the JAK2/TYK2-STAT3 signaling pathway.

Targeted therapies include ustekinumab (brand name Stelara), which blocks the p40 subunit shared by IL-12 and IL-23, and guselkumab (Tremfya) and risankizumab (Skyrizi), which inhibit the IL-23-specific p19 subunit. IL-17A is targeted by secukinumab (Cosentyx) and ixekizumab (Taltz), while bimekizumab (Bimzelx) neutralizes both IL-17A and IL-17F. Brodalumab (Siliq, Kyntheum) inhibits IL-17RA, disrupting downstream signaling. For JAK pathway inhibition, deucravacitinib (Sotyktu) selectively targets TYK2, and brepocitinib inhibits both TYK2 and JAK1.

Inspired by Figure 1 in Song et al. (2022).

Interactions:
- (Environmental stress, Trauma) leads to HLA-C
- HLA-C leads to CXCL8
- HLA-C leads to CXCL1
- HLA-C leads to CCL20
- CXCL8 leads to cell
- CXCL1 leads to IL1B
- CXCL1 leads to TNF
- CXCL1 leads to IL12B:IL23A complex
- IL1B leads to cell
- TNF leads to cell
- IL12B:IL23A complex leads to cell
- CCL20 leads to CCR6
- CCR6 stimulates IL17F
- CCR6 stimulates IL17A
- CCR6 stimulates IL22
- IL17F stimulates IL17RC
- IL17RC is converted to Inflammation
- IL17A stimulates IL17RC
- IL22 leads to Hyperproliferation
- Bimekizumab inhibits IL17F
- Bimekizumab inhibits IL17A
- (Secukinumab, Ixekizumab) inhibits IL17A
- Brodalumab inhibits IL17RC
- Brepocitinib inhibits TYK2
- Brepocitinib inhibits JAK2
- TYK2 leads to STAT3
- JAK2 leads to STAT3
- Deucravacitinib inhibits TYK2
- IL23A stimulates (IL12RB1, IL23R)
- (IL12RB1, IL23R) leads to TYK2
- (IL12RB1, IL23R) leads to JAK2
- Ustekinumab inhibits IL12B:IL23A complex
- (Guselkumab, Risankizumab) inhibits IL12B:IL23A complex

Genes and proteins (18): IL12B, HLA-C, IL23A, IL17A, IL17F, TYK2, IL12RB1, IL23R, JAK2, STAT3, CCR6, CCL20, CXCL8, CXCL1, IL1B, TNF, IL17RC, IL22

Metabolites: Ustekinumab (DrugBank DB05679), Guselkumab (DrugBank DB11834), Risankizumab (DrugBank DB14762), Secukinumab (DrugBank DB09029), Ixekizumab (DrugBank DB11569), Bimekizumab (DrugBank DB12917), Brodalumab (DrugBank DB11776), Deucravacitinib (DrugBank DB16650), Brepocitinib (DrugBank DB15003)

Diagram labels: Munro's microabscess; a.k.a. PSORS1; Keratinocytes; Keratinocyte; Neutrophil; IL-23+ CD14+ dendritic cell; IL-17-producing cell (Th17, Tc17, ILC3)
Notes on components:
- IL12B: "IL-23" originally
- HLA-C: OCR lexicon match: PSORS1
- IL23A: OCR lexicon match: IL-23
- IL17A: OCR lexicon match: IL-17A
- IL17F: OCR lexicon match: IL-17F
- TYK2: OCR lexicon match: TYK2
- IL12RB1: OCR lexicon match: IL12RB
- IL23R: OCR lexicon match: IL23R
- JAK2: OCR lexicon match: JAK2
- STAT3: OCR lexicon match: STAT3
- CCR6: OCR lexicon match: CCR6
- CCL20: OCR lexicon match: CCL20
- CXCL8: OCR lexicon match: CXCL8
- CXCL1: OCR lexicon match: CXCL1
- IL1B: OCR lexicon match: IL-18
- TNF: OCR lexicon match: TNF-A
- IL23A: "IL-23" originally
- IL17RC: OCR lexicon match: IL-17A
- IL22: OCR lexicon match: IL-22
References:
- Song A et al. (2022) Immunopathology and Immunotherapy of Inflammatory Skin Diseases. Immune Netw. PMID 35291649